MPL
Type: protein
Organism: Homo sapiens
Identifier: P40238
Protein name: Thrombopoietin receptor

Curated causal relations that act on it:
- THPO (Thrombopoietin) up-regulates MPL by binding.
  Evidence (PMID 11784712; Homo sapiens): Thrombopoietin(tpo) controls the formation of megakaryocytes and platelets from hematopoietic stem cells via activation of the c-mplreceptorand multiple downstream signal transduction pathways.
- FLI1 (Friend leukemia integration 1 transcription factor) increases the expression of MPL by transcriptional regulation (indirect).
  Evidence (PMID 15466856; Homo sapiens, MEG-01 cell): Both Fli-1 and GATA-1 are required for formation of an active transcriptional complex on the C-MPL and GPIX promoters in vivo.
- GATA1 (Erythroid transcription factor) increases the expression of MPL by transcriptional regulation (indirect).
  Evidence (PMID 15466856; Homo sapiens): Both Fli-1 and GATA-1 are required for formation of an active transcriptional complex on the C-MPL and GPIX promoters in vivo.
- ATXN2L (Ataxin-2-like protein) down-regulates MPL by binding.
  Evidence (PMID 11784712; Homo sapiens): A2d binds to cytokine receptors mpl and epo-r. A2d is associated with these unoccupied receptorsin vivo,and stimulation with tpo or epo causes the rapid dissociation of a2d from the activated receptor.